ISG15 (Homo sapiens): relations recorded in Comparative Toxicogenomics Database
Gene-to-gene relations here were derived automatically, often by joining two papers through a shared chemical. They need not mean that one gene acts on the other.

ISG15 has its expression controlled by ESR2 [PMID 20884965]; IFNA1 [PMID 20370541]; IFNA13 [PMID 20370541]; IFNAR2 [PMID 32796029]; INS [PMID 28628672, 31596606]; IRF3 [PMID 32796029]; IRF7 [PMID 31154625]; MYD88 [PMID 32796029].
ISG15 is affected by (-)-demecolcine [PMID 23649840]; 17beta-estradiol [PMID 15289156, 19484750, 19619570, 21185374]; 2,2',4,4'-Tetrabromodiphenyl ether [PMID 23146750, 25614096]; 2,3,7,8-tetrachlorodibenzodioxine [PMID 12377990, 16704738, 19619570, 23238561, 33387578]; 3-isobutyl-1-methyl-7H-xanthine [PMID 28628672, 31596606]; 5-aza-2'-deoxycytidine [PMID 23300844]; 5-fluorouracil [PMID 16101138, 16557594]; 6alpha-methylprednisolone [PMID 19192274]; 7,12-dimethyltetraphene [PMID 21527772]; Arsenic Trioxide [PMID 19364129]; Lactic Acid [PMID 30851411]; N(alpha)-methyl-L-tryptophan [PMID 31054353]; N,N,N',N'-tetrakis(2-pyridylmethyl)ethylenediamine [PMID 19013360]; N-methyl-4-phenylpyridinium [PMID 24810058]; Nicotine [PMID 31154625]; Rosiglitazone [PMID 31596606]; S-(1,2-dichlorovinyl)-L-cysteine [PMID 35811015]; aflatoxin [PMID 34561900]; aflatoxin B1 [PMID 20106945, 21527772, 22100608]; aldehyde [PMID 25014914]; all-trans-retinoic acid [PMID 15498508, 16647867, 17218384, 20935222, 33167477]; aristolochic acid A [PMID 33212167]; azathioprine [PMID 19192274]; benzene [PMID 19162166]; benzo[a]pyrene [PMID 19152381, 21632981, 23735875, 27901495, 32234424, 32717239].
ISG15 is affected by benzo[a]pyrene diol epoxide I [PMID 20382639]; beta-naphthoflavone [PMID 32858204]; bis(2-chloroethyl) sulfide [PMID 15674843, 25102026]; bis(2-ethylhexyl) phthalate [PMID 27405655, 31163220]; bisphenol F [PMID 28628672]; butanal [PMID 26079696]; cisplatin [PMID 19561079, 23300844, 27392435]; cyclophosphamide [PMID 21527772]; cyclosporin A [PMID 20106945, 22147139]; dexamethasone [PMID 28628672, 31596606]; diclofenac [PMID 19192274]; dimethyl sulfoxide [PMID 24834073]; doxorubicin [PMID 29803840, 36227756]; entinostat [PMID 27188386]; ethyl methanesulfonate [PMID 23649840]; etoposide [PMID 21527772]; formaldehyde [PMID 23649840, 28937961]; genistein [PMID 20884965]; hydroquinone [PMID 31256213]; indometacin [PMID 28628672]; ivermectin [PMID 32959892]; lipopolysaccharide [PMID 15860229, 22687549, 24056979, 25890327, 26582142, 27385120 and 2 more]; lipoteichoic acid [PMID 32796029]; methotrexate [PMID 19192274]; methyl methanesulfonate [PMID 21527772].
ISG15 is affected by methylarsonous acid [PMID 18448484]; nickel atom [PMID 24768652, 25583101]; pentanal [PMID 26079696]; piroxicam [PMID 19192274]; poly(I:C) [PMID 26418342, 31154625, 36958387]; prednisolone [PMID 19192274]; propanal [PMID 26079696]; quercetin [PMID 21632981]; rotenone [PMID 29955902]; silicon dioxide [PMID 25895662]; sodium arsenite [PMID 12377979, 18448484, 29044176, 30528433]; sodium aurothiomalate [PMID 19192274]; sunitinib [PMID 31533062]; tamibarotene [PMID 15498508]; temozolomide [PMID 31758290]; testosterone enanthate [PMID 17440010]; tetrachloroethene [PMID 16010555, 28973375]; thapsigargin [PMID 29453283]; tofacitinib [PMID 25487280]; tunicamycin [PMID 29453283]; valproic acid [PMID 23179753, 25979313, 27188386]; vorinostat [PMID 27188386]; zidovudine [PMID 20370541].